EC 2.4.1.205: galactogen 6beta-galactosyltransferase

Reaction catalysed:
- UDP-alpha-D-galactose + galactogen = UDP + (1->6)-beta-D-galactosylgalactogen
Other names: 1,6-D-galactosyltransferase
Comments:
- Galactogen from Helix pomatia is the most effective acceptor.
Class: Transferases (EC 2.-.-.-) > Glycosyltransferases (EC 2.4.-.-) > Hexosyltransferases (EC 2.4.1.-)
